MNXR202968: reaction in the MetaNetX namespace

Reaction: taurocholate (MNXM1104296) + L-histidine (MNXM1107769) = L-histidocholate (MNXM1410631) + taurine (MNXM282)
Mass and charge balanced.

The same reaction in each source database:
- Rhea 79103: taurocholate + L-histidine = L-histidocholate + taurine
